EIF5A hypusination in Ignicoccus hospitalis (strain KIN4/I / DSM 18386 / JCM 14125)

Class: Protein modification

Member: Probable deoxyhypusine synthase, gene dys (Igni_0631), UniProt A8AA61, EC 2.5.1.46
  [eIF5A protein]-L-lysine + spermidine = [eIF5A protein]-deoxyhypusine + propane-1,3-diamine [RHEA:33299]
  Cofactors: NAD(+)
  Function: Catalyzes the NAD-dependent oxidative cleavage of spermidine and the subsequent transfer of the butylamine moiety of spermidine to the epsilon-amino group of a specific lysine residue of the eIF-5A precursor protein to form the intermediate deoxyhypusine residue.
  Evidence for the pathway: by sequence model
